Organism: Serratia proteamaculans (strain 568)

Member: Bifunctional polymyxin resistance protein ArnA, gene arnA (Spro_2156), UniProt A8GDR7, EC 2.1.2.13, 1.1.1.305
  UDP-alpha-D-glucuronate + NAD(+) = UDP-beta-L-threo-pentopyranos-4-ulose + CO2 + NADH [RHEA:24702]
  UDP-4-amino-4-deoxy-beta-L-arabinose + (6R)-10-formyltetrahydrofolate = UDP-4-deoxy-4-formamido-beta-L-arabinose + (6S)-5,6,7,8-tetrahydrofolate + H(+) [RHEA:24706]
  Evidence for the pathway: by sequence model
Member: UDP-4-amino-4-deoxy-L-arabinose--oxoglutarate aminotransferase, gene arnB (Spro_2154), UniProt A8GDR5, EC 2.6.1.87
  UDP-4-amino-4-deoxy-beta-L-arabinose + 2-oxoglutarate = UDP-beta-L-threo-pentopyranos-4-ulose + L-glutamate [RHEA:24710]
  Cofactors: pyridoxal 5'-phosphate
  Evidence for the pathway: by sequence model
Member: Undecaprenyl-phosphate 4-deoxy-4-formamido-L-arabinose transferase, gene arnC (Spro_2155), UniProt A8GDR6, EC 2.4.2.53
  UDP-4-deoxy-4-formamido-beta-L-arabinose + di-trans,octa-cis-undecaprenyl phosphate = 4-deoxy-4-formamido-alpha-L-arabinopyranosyl di-trans,octa-cis-undecaprenyl phosphate + UDP [RHEA:27722]
  Location: Cell inner membrane; Multi-pass membrane protein
  Function: Catalyzes the transfer of 4-deoxy-4-formamido-L-arabinose from UDP to undecaprenyl phosphate. The modified arabinose is attached to lipid A and is required for resistance to polymyxin and cationic antimicrobial peptides.
  Evidence for the pathway: by sequence model
Member: Probable 4-deoxy-4-formamido-L-arabinose-phosphoundecaprenol deformylase ArnD, gene arnD (Spro_2157), UniProt A8GDR8, EC 3.5.1.n3
  4-deoxy-4-formamido-alpha-L-arabinopyranosyl di-trans,octa-cis-undecaprenyl phosphate + H2O = 4-amino-4-deoxy-alpha-L-arabinopyranosyl di-trans,octa-cis-undecaprenyl phosphate + formate [RHEA:27734]
  Evidence for the pathway: by sequence model
Member: Probable 4-amino-4-deoxy-L-arabinose-phosphoundecaprenol flippase subunit ArnE, gene arnE (Spro_2159), UniProt A8GDS0
  Location: Cell inner membrane; Multi-pass membrane protein
  Function: Translocates 4-amino-4-deoxy-L-arabinose-phosphoundecaprenol (alpha-L-Ara4N-phosphoundecaprenol) from the cytoplasmic to the periplasmic side of the inner membrane.
  Evidence for the pathway: by sequence model
Member: Probable 4-amino-4-deoxy-L-arabinose-phosphoundecaprenol flippase subunit ArnF, gene arnF (Spro_2160), UniProt A8GDS1
  Location: Cell inner membrane; Multi-pass membrane protein
  Function: Translocates 4-amino-4-deoxy-L-arabinose-phosphoundecaprenol (alpha-L-Ara4N-phosphoundecaprenol) from the cytoplasmic to the periplasmic side of the inner membrane.
  Evidence for the pathway: by sequence model
Member: 2-dehydro-3-deoxyphosphooctonate aldolase, gene kdsA (Spro_1994), UniProt A8GDA7, EC 2.5.1.55
  D-arabinose 5-phosphate + phosphoenolpyruvate + H2O = 3-deoxy-alpha-D-manno-2-octulosonate-8-phosphate + phosphate [RHEA:14053]
  Location: Cytoplasm
  Evidence for the pathway: by sequence model
Member: 3-deoxy-manno-octulosonate cytidylyltransferase, gene kdsB (Spro_1719), UniProt A8GCI3, EC 2.7.7.38
  3-deoxy-alpha-D-manno-oct-2-ulosonate + CTP = CMP-3-deoxy-beta-D-manno-octulosonate + diphosphate [RHEA:23448]
  Location: Cytoplasm
  Evidence for the pathway: by sequence model

Pathway: lipopolysaccharide biosynthesis (bacterial outer membrane biogenesis) in Serratia proteamaculans (strain 568).
